PTS system N-acetylglucosamine-specific EIICBA component (nagE, PA3761); also called EIICBA-Nag, EII-Nag, N-acetylglucosamine permease IIC component, PTS system N-acetylglucosamine-specific EIIC component, N-acetylglucosamine-specific phosphotransferase enzyme IIB component, PTS system N-acetylglucosamine-specific EIIB component, N-acetylglucosamine-specific phosphotransferase enzyme IIA component, PTS system N-acetylglucosamine-specific EIIA component

Organism: Pseudomonas aeruginosa PAO1
Location: Cell inner membrane; Multi-pass membrane protein
General function: Involved in protein-N(PI)-phosphohistidine-sugar phosphotransferase activity
Specific function: The phosphoenolpyruvate-dependent sugar phosphotransferase system (sugar PTS), a major carbohydrate active -transport system, catalyzes the phosphorylation of incoming sugar substrates concomitantly with their translocation across the cell membrane. This system is involved in N-acetylglucosamine transport

Pathways
Amino sugar and nucleotide sugar metabolism (pae00520); Ascorbate and aldarate metabolism (pae00053); Fructose and mannose metabolism (pae00051); Galactose metabolism (pae00052); Glycolysis / Gluconeogenesis (pae00010); Metabolic pathways (pae01100); Microbial metabolism in diverse environments (pae01120); Pentose phosphate pathway (pae00030); Starch and sucrose metabolism (pae00500)

Reactions
Protein N(pi)-phospho-L-histidine + N-Acetyl-D-glucosamine <=> Protein histidine + N-Acetyl-D-Glucosamine 6-Phosphate
Protein EIIB N(pi)-phospho-L-histidine/cysteine + Sucrose => protein EIIB + sugar phosphate
N-Acetyl-D-glucosamine + HPr - phosphorylated + N-Acetylglucosamine => N-Acetyl-D-Glucosamine 6-Phosphate + HPr

Metabolites
N-Acetyl-D-glucosamine; N-Acetyl-D-Glucosamine 6-Phosphate; N-Acetylglucosamine; Phosphoenolpyruvic acid; Pyruvic acid; Sucrose

Gene Ontology
Component: cell part; integral to membrane; intrinsic to membrane; membrane; membrane part; organelle inner membrane; organelle membrane
Function: carbohydrate transmembrane transporter activity; cation transmembrane transporter activity; cation:sugar symporter activity; ion transmembrane transporter activity; protein-N(PI)-phosphohistidine-sugar phosphotransferase activity; solute:cation symporter activity; substrate-specific transmembrane transporter activity; sugar:hydrogen symporter activity; transmembrane transporter activity; transporter activity
Process: carbohydrate transport; establishment of localization; phosphoenolpyruvate-dependent sugar phosphotransferase system; transport